ADGRG1-mediated signaling via G-alpha-13activating RhoA following activation by 17alpha-hydroxypregnenolone (Human).
GO-CAM causal activity model. Organism: Homo sapiens.
Gene products: ADGRG1, ARHGEF12, GNA13, RHOA

Activities:
1. G protein-coupled receptor activity, enabled by ADGRG1 [direct assay: PMID 35418682]
   input: GNA13 [PMID 35418682]
   occurs in: plasma membrane [PMID 28424266]
   part of: negative regulation of ferroptosis (part of Rho-activating G protein-coupled receptor signaling pathway) [GO_REF:0000024]
   small-molecule activator (+): 17alpha-hydroxypregnenolone
   directly positively regulates (+) step 2 (GNA13 G protein activity) [direct assay: PMID 25274307]
2. G protein activity, enabled by GNA13 [direct assay: PMID 10199825]
   occurs in: cytoplasmic side of plasma membrane [PMID 10747909]
   part of: Rho-activating G protein-coupled receptor signaling pathway [PMID 10199825]
   directly positively regulates (+) step 3 (ARHGEF12 guanyl-nucleotide exchange factor activity) [direct assay: PMID 10199825]
3. guanyl-nucleotide exchange factor activity, enabled by ARHGEF12 [direct assay: PMID 11094164]
   input: RHOA [PMID 11094164]
   part of: Rho-activating G protein-coupled receptor signaling pathway [PMID 11094164]
   directly positively regulates (+) step 4 (RHOA G protein activity) [direct assay: PMID 11094164]
4. G protein activity, enabled by RHOA [direct assay: PMID 23940119]
   occurs in: cytosol [PMID 1328215]
   part of: Rho protein signal transduction [PMID 23241886, PMID 26529257, PMID 31570889]